Compound: (R)-Piperazine-2-carboxylate
KEGG compound C19780
Also called: (R)-Piperazine-2-carboxylic acid; (R)-2-Piperazinecarboxylate

## Properties
- Formula: C5H10N2O2
- Exact mass: 130.0742
- Mol weight: 130.15

## Reactions
- (R)-Piperazine-2-carboxamide + H2O <=> (R)-Piperazine-2-carboxylate + Ammonia (R09647, EC 3.5.1.100)

## Cross-references
- PubChem: 135626247
